Polycyclic aromatic hydrocarbon degradation (KEGG pathway; reactions matched in BKMS-react)

- (3S,4R)-3,4-dihydroxycyclohexa-1,5-diene-1,4-dicarboxylate dehydrogenase (EC 1.3.1.53): (3S,4R)-3,4-dihydroxycyclohexa-1,5-diene-1,4-dicarboxylate + NAD+ = 3,4-dihydroxybenzoate + CO2 + NADH + H+
   note: natural substrates
   ids: KEGG R01633; MetaCyc 1.3.1.53-RXN; BRENDA BR1201
- terephthalate 1,2-dioxygenase (EC 1.14.12.15): terephthalate + NADH + H+ + O2 = (1R,6S)-dihydroxycyclohexa-2,4-diene-1,4-dicarboxylate + NAD+
   note: natural substrates
   ids: KEGG R05148; MetaCyc 1.14.12.15-RXN; BRENDA BR594,BS2759
-  (EC 1.14.12); naphthalene 1,2-dioxygenase (EC 1.14.12.12); carbazole 1,9a-dioxygenase (EC 1.14.12.22);  (EC 1.14.13): Fluorene + Oxygen + NADH + H+ <=> Fluoren-9-ol + NAD+ + H2O
   note: 9-fluorenone-3,4-dioxygenase: DbfA; natural substrates
   ids: KEGG R05422; MetaCyc FLUORENE-OXYGENASE-RXN; BRENDA BS412059_WOP
-  (EC 1.14.12); naphthalene 1,2-dioxygenase (EC 1.14.12.12): Fluorene + Oxygen + NADH + H+ <=> (+)-(3S,4R)-cis-3,4-Dihydroxy-3,4-dihydrofluorene + NAD+
   note: natural substrates
   ids: KEGG R05423; MetaCyc RXN-2482
- no enzyme assigned: Fluorene + Oxygen + 2 H+ <=> 3,4-Dihydroxyfluorene
   note: natural substrates
   ids: KEGG R05541
- no enzyme assigned: Fluorene + Oxygen + 2 H+ <=> 1,2-Dihydroxyfluorene
   note: natural substrates
   ids: KEGG R05542
- cis-1,2-dihydro-1,2-dihydroxynaphthalene dehydrogenase (EC 1.3.1.29): cis-anthracene dihydrodiol + NAD+ = 1,2-dihydroxyanthracene + NADH
   note: natural substrates
   ids: KEGG R07705; BRENDA BS258409
- cis-1,2-dihydro-1,2-dihydroxynaphthalene dehydrogenase (EC 1.3.1.29): benzo(a)pyrene-9,10-dihydrodiol + NAD+ = 9,10-dihydroxy-benzo(a)pyrene + NADH + H+
   note: benzo[a]pyrene-cis-9,10-dihydrodiol:NAD+ 9,10-oxidoreductase; natural substrates
   ids: KEGG R09183; BRENDA BS388181
-  (EC 4.1.2); trans-o-hydroxybenzylidenepyruvate hydratase-aldolase (EC 4.1.2.45): 1-hydroxy-2-naphthaldehyde + pyruvate = (3E)-4-(1-hydroxynaphthalen-2-yl)-2-oxobut-3-enoate + H2O
   note: PhdG; natural substrates
   ids: KEGG R05648; BRENDA BS403235
-  (EC 1.2.1): 1-Hydroxy-2-naphthaldehyde + NAD+ + H2O <=> 1-Hydroxy-2-naphthoate + NADH + H+
   note: PhdH; natural substrates
   ids: KEGG R05649
-  (EC 1.14.12); 4-hydroxyacetophenone monooxygenase (EC 1.14.13.84); phenylacetone monooxygenase (EC 1.14.13.92): 1-indanone + NADPH + H+ + O2 = 3,4-dihydrocoumarin + NADP+ + H2O
   note: 1-indanone monooxygenase   NADH (see R05430); natural substrates
   ids: KEGG R05432; BRENDA BS403247
-  (EC 1.14.12); carbazole 1,9a-dioxygenase (EC 1.14.12.22): 9-fluorenone + NADH + H+ + O2 = 1,1a-dihydroxy-1-hydrofluoren-9-one + NAD+
   note: 9-fluorenone-3,4-dioxygenase: DbfA; natural substrates
   ids: KEGG R07799; BRENDA BS411441_WOP
- carbazole 1,9a-dioxygenase (EC 1.14.12.22); naphthalene 1,2-dioxygenase (EC 1.14.12.12): anthracene + NADH + H+ + O2 = cis-1,2-dihydroxy-1,2-dihydroanthracene + NAD+
   note: natural substrates
   ids: KEGG R07704; BRENDA BS411631_WOP
-  (EC 1.14): Anthracene + Oxygen + 2 H+ + 2 e- <=> Anthracene-9,10-dihydrodiol
   note: anthracene 9,10-dioxygenase; natural substrates
   ids: KEGG R07687
- no enzyme assigned;  (EC 1.13.11): Phenanthrene + NADH + H+ + Oxygen <=> (+)-cis-3,4-Dihydrophenanthrene-3,4-diol + NAD+
   note: phenathrene dioxygenase (EC1.13.11.-); natural substrates
   ids: KEGG R05843; MetaCyc RXN-12509
-  (EC 1.14.13): Phenanthrene + Oxygen + NADH + H+ <=> Phenanthrene-9,10-oxide + H2O + NAD+
   note: natural substrates
   ids: KEGG R05653
-  (EC 1.14.13): Phenanthrene + Oxygen + NADH + H+ <=> Phenanthrene-1,2-oxide + H2O + NAD+
   note: natural substrates
   ids: KEGG R05654
-  (EC 1.14.13): Phenanthrene + Oxygen + NADH + H+ <=> 1-Phenanthrol + H2O + NAD+
   note: natural substrates
   ids: KEGG R05655
- 4,5-dihydroxyphthalate decarboxylase (EC 4.1.1.55): 4-Hydroxyphthalate <=> 3-Hydroxybenzoate + CO2
   note: natural substrates
   ids: KEGG R05375
-  (EC 1.14.12): 2 Indanone + Oxygen + 2 NADH + 2 H+ <=> 2 Dihydrocoumarin + 2 NAD+
   note: 1-indanone monooxygenase   NADPH (see R05432); natural substrates
   ids: KEGG R05430
-  (EC 1.14.12): 2 Indanone + Oxygen + 2 NADH + 2 H+ <=> 2 3-Hydroxy-1-indanone + 2 NAD+
   note: 1-indanone dioxygenase   NADPH (see R05433); natural substrates
   ids: KEGG R05431
-  (EC 1.14.12): 2 Indanone + Oxygen + 2 NADPH + 2 H+ <=> 2 3-Hydroxy-1-indanone + 2 NADP+
   note: 1-indanone dioxygenase   NADH (see R05431); natural substrates
   ids: KEGG R05433
- no enzyme assigned: 2 Indanone + 2 CO2 <=> 2 2-Formyl-1-indanone + Oxygen
   note: natural substrates
   ids: KEGG R05540
- no enzyme assigned: 3-(2-Hydroxyphenyl)propanoate + ATP + CoA + FAD + NAD+ <=> Salicylate + AMP + Diphosphate + FADH2 + Acetyl-CoA + NADH + H+
   note: beta-oxidation   Ref.: 1. Applied and Environmental Microbiology, Mar. 1997, 819-826; natural substrates
   ids: KEGG R05537
-  (EC 2.1.1): 1-Phenanthrol + CH3-R <=> 1-Methoxyphenanthrene + R
   note: natural substrates, generic
   ids: KEGG R05657
-  (EC 2.1.1): 1-Hydroxy-6-methoxypyrene + CH3-R <=> 1,6-Dimethoxypyrene + R
   note: 1-hydroxy-6-methoxypyrene methyltransferase; natural substrates, generic
   ids: KEGG R09180
- no enzyme assigned: 1,2-Anthracenediol <=> 1-Methoxy-2-hydroxyanthracene
   note: unclear reaction; natural substrates
   ids: KEGG R07694
-  (EC 1.13.11): 1,2-Anthracenediol + Oxygen <=> 4-(3-Hydroxy-2-naphthyl)-2-oxobut-3-enoic acid
   note: anthracene-1,2-diol 1,2-dioxygenase   meta-cleavage; natural substrates
   ids: KEGG R07701
-  (EC 1.13.11): 1,2-Anthracenediol + Oxygen <=> 3-(2-Carboxyvinyl)naphthalene-2-carboxylic acid
   note: anthracene-1,2-diol 1,2-dioxygenase; natural substrates
   ids: KEGG R07702
-  (EC 1.3): 1-Hydro-1,1a-dihydroxy-9-fluorenone + H2O <=> 2,3-Dihydroxy-2'-carboxybiphenyl + 2 H+
   note: 1-hydro-1,1a-dihydroxy-9-fluorenone dehydrogenase: FlnB; natural substrates
   ids: KEGG R07800
- naphthalene 1,2-dioxygenase (EC 1.14.12.12): Benzo[a]pyrene + Oxygen + NADH + H+ <=> Benzo[a]pyrene-cis-9,10-dihydrodiol + NAD+
   note: naphthalene 1,2-dioxygenase; natural substrates
   ids: KEGG R09159
-  (EC 1.14.12): Benzo[a]pyrene + Oxygen + NADH + H+ <=> Benzo[a]pyrene-cis-7,8-dihydrodiol + NAD+
   note: benzo[a]pyrene 7,8-dioxygenase; natural substrates
   ids: KEGG R09160
-  (EC 1.14.12): Benzo[a]pyrene + Oxygen + NADH + H+ <=> Benzo[a]pyrene-cis-4,5-dihydrodiol + NAD+
   note: benzo[a]pyrene 4,5-dioxygenase; natural substrates
   ids: KEGG R09204
-  (EC 1.14.12): Benzo[a]pyrene + NADH + H+ + Oxygen <=> Benzo[a]pyrene-cis-11,12-dihydrodiol + NAD+
   note: benzo[a]pyrene 11,12-dioxygenase; natural substrates
   ids: KEGG R09209
-  (EC 1.14): Benzo[a]pyrene + Oxygen <=> Benzo[a]pyrene-11,12-epoxide
   note: benzo[a]pyrene 11,12-epoxidase; natural substrates
   ids: KEGG R09210
-  (EC 1.14): Pyrene + Oxygen <=> cis-4,5-Dihydroxy-4,5-dihydropyrene
   note: pyrene dioxygenase; natural substrates
   ids: KEGG R09161
-  (EC 1.14): Pyrene + Oxygen <=> Pyrene-4,5-oxide + H2O
   note: pyrene 4,5-monooxygenase; natural substrates
   ids: KEGG R09167
-  (EC 1.14): Pyrene + Oxygen <=> Pyrene-1,2-oxide + H2O
   note: pyrene 1,2-monooxygenase; natural substrates
   ids: KEGG R09169
-  (EC 2.1.1): 1-Hydroxypyrene + S-Adenosyl-L-methionine <=> 1-Methoxypyrene + S-Adenosyl-L-homocysteine
   note: 1-hydroxypyrene methyltransferase; natural substrates
   ids: KEGG R09177
-  (EC 1.13.11): 9,10-Dihydroxybenzo[a]pyrene + Oxygen <=> cis-4-(8-Hydroxypyren-7-yl)-2-oxobut-3-enoate
   note: 9,10-dihydroxybenzo[a]pyrene dioxygenase; natural substrates
   ids: KEGG R09184
- protocatechuate 4,5-dioxygenase (EC 1.13.11.8): 3,4-dihydroxybenzoate + O2 = 4-carboxy-2-hydroxymuconate semialdehyde
   note: natural substrates
   ids: KEGG R01632; MetaCyc PROTOCATECHUATE-45-DIOXYGENASE-RXN; BRENDA BR40467
- protocatechuate 3,4-dioxygenase (EC 1.13.11.3): 3,4-dihydroxybenzoate + O2 = 3-carboxy-cis,cis-muconate
   note: natural substrates
   ids: KEGG R01631; MetaCyc PROTOCATECHUATE-34-DIOXYGENASE-RXN; BRENDA BR40477
- indanol dehydrogenase (EC 1.1.1.112) [Homo sapiens AKR1C1, AKR1C2]; fluoren-9-ol dehydrogenase (EC 1.1.1.256): fluoren-9-ol + NADP+ = fluoren-9-one + NADPH + H+
   note: NADH (see R05349); natural substrates
   ids: KEGG R05350; MetaCyc 9-FLUORENOL-DEHYDROGENASE-RXN; BRENDA BR22608
- indanol dehydrogenase (EC 1.1.1.112) [Homo sapiens AKR1C1, AKR1C2]; fluoren-9-ol dehydrogenase (EC 1.1.1.256): fluoren-9-ol + NAD+ = fluoren-9-one + NADH + H+
   note: NADPH (see R05350); natural substrates
   ids: KEGG R05349; MetaCyc 9-FLUORENOL-DEHYDROGENASE-RXN_WOP; BRENDA BR22608_WOP
-  (EC 1.3.1): (+)-(3S,4R)-cis-3,4-Dihydroxy-3,4-dihydrofluorene <=> 3,4-Dihydroxyfluorene + 2 H+
   note: 3,4-dihydroxy-3,4-dihydrofluorene dehydrogenase; natural substrates
   ids: KEGG R07804
-  (EC 1.13.11): 3,4-Dihydroxyfluorene + Oxygen <=> 2-Hydroxy-4-(1-oxo-1,3-dihydro-2H-inden-2-ylidene)-but-2-enoic acid
   note: 3,4-dihydroxyfluorene 4,4a-dioxygenase; natural substrates
   ids: KEGG R05410
-  (EC 1.13.11): 1,2-Dihydroxyfluorene + Oxygen <=> 2-Hydroxy-4-(2-oxo-1,3-dihydro-2H-inden-1-ylidene)but-2-enoic acid
   note: 1,2-dihydroxyfluorene 1,1a-dioxygenase; natural substrates
   ids: KEGG R05412
- 1-hydroxy-2-naphthoate 1,2-dioxygenase (EC 1.13.11.38): 1-hydroxy-2-naphthoate + O2 = (3Z)-4-(2-carboxyphenyl)-2-oxobut-3-enoate
   note: PhdI; natural substrates
   ids: KEGG R03466,R07657; MetaCyc 1.13.11.38-RXN; BRENDA BR47602,BS355929
- salicylate 1-monooxygenase (EC 1.14.13.1); 1-hydroxy-2-naphthoate hydroxylase (EC 1.14.13.135): 1-hydroxy-2-naphthoate + NADH + H+ + O2 = 1,2-dihydroxynaphthalene + NAD+ + H2O + CO2
   note: natural substrates
   ids: KEGG R05632; MetaCyc RXN-12763_WOP; BRENDA BR49863_WOP
-  (EC 1.1): Anthracene-9,10-dihydrodiol <=> 9,10-Dihydroxyanthracene + 2 H+
   note: cis-9,10-dihydroanthracene-9,10-diol dehydrogenase; natural substrates
   ids: KEGG R07688
- cis-3,4-dihydrophenanthrene-3,4-diol dehydrogenase (EC 1.3.1.49): (+)-cis-3,4-dihydrophenanthrene-3,4-diol + NAD+ = phenanthrene-3,4-diol + NADH + H+
   note: PhdE; natural substrates
   ids: KEGG R04151; MetaCyc 1.3.1.49-RXN; BRENDA BR1197
-  (EC 3.3.2): Phenanthrene-9,10-oxide + H2O <=> trans-9(S),10(S)-Dihydrodiolphenanthrene
   note: natural substrates
   ids: KEGG R05658
- no enzyme assigned: Phenanthrene-9,10-oxide <=> 9-Hydroxyphenanthrene
   note: unclear reaction; natural substrates
   ids: KEGG R07707
- no enzyme assigned: Phenanthrene-1,2-oxide <=> 1-Phenanthrol
   note: natural substrates
   ids: KEGG R05656
- 4-hydroxybenzoate 3-monooxygenase (EC 1.14.13.2); 3-hydroxybenzoate 4-monooxygenase (EC 1.14.13.23): 3-hydroxybenzoate + NADPH + H+ + O2 = 3,4-dihydroxybenzoate + NADP+ + H2O
   note: natural substrates
   ids: KEGG R01628; MetaCyc 3-HYDROXYBENZOATE-4-MONOOXYGENASE-RXN; BRENDA BR40430
- 1,4-lactonase (EC 3.1.1.25); dihydrocoumarin hydrolase (EC 3.1.1.35): dihydrocoumarin + H2O = melilotate
   note: natural substrates
   ids: KEGG R03692; MetaCyc DIHYDROCOUMARIN-LIPASE-RXN; BRENDA BR11716
-  (EC 1.14.12): Phthalate + Oxygen + NADH + H+ <=> Phthalate 3,4-cis-dihydrodiol + NAD+
   note: phthalate 3,4-dioxygenase; natural substrates
   ids: KEGG R09227; MetaCyc RXN-11679
-  (EC 1.14.12): Fluoren-9-one + Oxygen + 2 NADH <=> 3,4-Dihydroxy-3,4-dihydro-9-fluorenone + 2 NAD+
   note: 9-fluorenone dioxygenase   NADPH (see R05436); natural substrates
   ids: KEGG R05435
-  (EC 1.14.12): Fluoren-9-one + Oxygen + 2 NADPH <=> 3,4-Dihydroxy-3,4-dihydro-9-fluorenone + 2 NADP+
   note: 9-fluorenone dioxygenase   NADH (see R05435); natural substrates
   ids: KEGG R05436
-  (EC 1.14.12): 2 2-Indanone + Oxygen + 2 NADH + 2 H+ <=> 2 3-Isochromanone + 2 NAD+
   note: 2-indanone monooxygenase   NADPH (see R05438); natural substrates
   ids: KEGG R05437
-  (EC 1.13.11): Phenanthrene-3,4-diol + Oxygen <=> 2-Hydroxy-2H-benzo[h]chromene-2-carboxylate
   note: PhdF; natural substrates
   ids: KEGG R05650
-  (EC 1.13.11): 3-Hydroxy-2-naphthoate + Oxygen <=> 3-[6-(Carboxymethylene)cyclohexa-2,4-dien-1-ylidene]-2-oxopropanate
   note: 3-hydroxy-2-naphthoate 2,3-dioxygenase; natural substrates
   ids: KEGG R07691
-  (EC 1.13): 2,3-Dihydroxy-2'-carboxybiphenyl + Oxygen <=> 2-Hydroxy-6-oxo-6-(2-carboxyphenyl)-hexa-2,4-dienoate
   note: 2,3-dihydroxy-2'-carboxybiphenyl 1,2-dioxygenase: FlnD; natural substrates
   ids: KEGG R07801
-  (EC 1.13.11): 4,5-Dihydroxypyrene + Oxygen <=> Phenanthrene-4,5-dicarboxylate
   note: 4,5-dihydroxypyrene dioxygenase; natural substrates
   ids: KEGG R09163
-  (EC 1.14.12): Phenanthrene-4-carboxylate + Oxygen + NADH + H+ <=> cis-3,4-Phenanthrenedihydrodiol-4-carboxylate + NAD+
   note: phenanthrene-4-carboxylate dioxygenase; natural substrates
   ids: KEGG R09165
-  (EC 1.14): 1-Hydroxypyrene + Oxygen <=> 1-Hydroxypyrene-6,7-oxide + H2O
   note: 1-hydroxypyrene 6,7-monooxygenase; natural substrates
   ids: KEGG R09171
-  (EC 1.14): 1-Hydroxypyrene + Oxygen <=> 1-Hydroxypyrene-7,8-oxide + H2O
   note: 1-hydroxypyrene 7,8-monooxygenase; natural substrates
   ids: KEGG R09174
-  (EC 1.14): 1-Methoxypyrene + Oxygen <=> 1-Methoxypyrene-6,7-oxide + H2O
   note: 1-methoxypyrene 6,7-monooxygenase; natural substrates
   ids: KEGG R09178
- no enzyme assigned: Benzo[a]pyrene-cis-7,8-dihydrodiol + Oxygen <=> cis-4-(7-Hydroxtpyren-8-yl)-2-oxobut-3-enoate
   note: unclear reaction; natural substrates
   ids: KEGG R09182
-  (EC 1.13.11): 4,5-Dihydroxybenzo[a]pyrene + Oxygen <=> 4,5-Chrysenedicarboxylate
   note: 4,5-dihydroxybenzo[a]pyrene dioxygenase; natural substrates
   ids: KEGG R09206
- salicylate 1-monooxygenase (EC 1.14.13.1): salicylate + NADH + H+ + O2 = catechol + NAD+ + H2O + CO2
   note: natural substrates
   ids: KEGG R00818; MetaCyc SALICYLATE-1-MONOOXYGENASE-RXN; BRENDA BR36758
- no enzyme assigned: 4-(3-Hydroxy-2-naphthyl)-2-oxobut-3-enoic acid + 2 H2O <=> 3-Hydroxy-2-naphthoate + Pyruvate
   note: multi-step reaction (possibly similar to R05136+R02941)   incomplete reaction (unidentified acceptor); natural substrates, multi-step reaction
   ids: KEGG R07692
- no enzyme assigned: 4-(3-Hydroxy-2-naphthyl)-2-oxobut-3-enoic acid <=> 6,7-Benzocoumarin
   note: unclear reaction   incomplete reaction; natural substrates
   ids: KEGG R07693
-  (EC 1.3): Benzo[a]pyrene-cis-4,5-dihydrodiol <=> 4,5-Dihydroxybenzo[a]pyrene
   note: benzo[a]pyrene-cis-4,5-dihydrodiol dehydrogenase; natural substrates
   ids: KEGG R09205
-  (EC 1.3): Benzo[a]pyrene-cis-11,12-dihydrodiol <=> 11,12-Dihydroxybenzo[a]pyrene
   note: benzo[a]pyrene-cis-11,12-dihydrodiol dehydrogenase; natural substrates
   ids: KEGG R09216
-  (EC 3.3.2): Benzo[a]pyrene-11,12-epoxide + H2O <=> Benzo[a]pyrene-trans-11,12-dihydrodiol
   note: epoxide hydrolase; natural substrates
   ids: KEGG R09211
- cis-1,2-dihydro-1,2-dihydroxynaphthalene dehydrogenase (EC 1.3.1.29): cis-4,5-Dihydroxy-4,5-dihydropyrene + NAD+ <=> 4,5-Dihydroxypyrene + NADH + H+
   note: natural substrates
   ids: KEGG R09162
-  (EC 3.3.2): Pyrene-4,5-oxide + H2O <=> trans-4,5-Dihydroxy-4,5-dihydropyrene
   note: pyrene-4,5-epoxide hydrolase; natural substrates
   ids: KEGG R09168
-  (EC SPONTANEOUS): Pyrene-1,2-oxide <=> 1-Hydroxypyrene
   note: non-enzymatic; natural substrates
   ids: KEGG R09170
-  (EC 4.1.3): cis-4-(8-Hydroxypyren-7-yl)-2-oxobut-3-enoate <=> 10-Oxabenzo[def]chrysen-9-one + Formate
   note: cis-4-(8-hydroxypyren-7-yl)-2-oxobut-3-enoate lyase; natural substrates
   ids: KEGG R09185
- no enzyme assigned: cis-4-(8-Hydroxypyren-7-yl)-2-oxobut-3-enoate <=> 7,8-Dihydropyrene-7-carboxylate
   note: unclear reaction; natural substrates
   ids: KEGG R09203
- no enzyme assigned: 2-Hydroxy-4-(1-oxo-1,3-dihydro-2H-inden-2-ylidene)-but-2-enoic acid + H2O <=> 2-Formyl-1-indanone + Pyruvate
   note: aldorase reaction   Ref.: 1. Applied and Environmental Microbiology, Mar. 1997, 819-826; natural substrates
   ids: KEGG R05538
- no enzyme assigned: 2-Hydroxy-4-(2-oxo-1,3-dihydro-2H-inden-1-ylidene)but-2-enoic acid + H2O <=> 1-Formyl-2-indanone + Pyruvate
   note: natural substrates
   ids: KEGG R05544
- 4-(2-carboxyphenyl)-2-oxobut-3-enoate aldolase (EC 4.1.2.34); trans-o-hydroxybenzylidenepyruvate hydratase-aldolase (EC 4.1.2.45): (3Z)-4-(2-carboxyphenyl)-2-oxobut-3-enoate + H2O = 2-formylbenzoate + pyruvate
   note: PhdJ; natural substrates
   ids: KEGG R03465,R07713; MetaCyc 4.1.2.34-RXN; BRENDA BR48320,BS363296
- no enzyme assigned: 9,10-Dihydroxyanthracene <=> Anthraquinone + 2 H+
   note: unclear reaction; natural substrates
   ids: KEGG R07689
- no enzyme assigned: trans-9(S),10(S)-Dihydrodiolphenanthrene <=> 9-Hydroxyphenanthrene + H2O
   note: unclear reaction; natural substrates
   ids: KEGG R07708
-  (EC 1.3.1): Phthalate 3,4-cis-dihydrodiol + NAD+ <=> 3,4-Dihydroxyphthalate + NADH + H+
   note: cis-3,4-dihydroxy-3,4-dihydrophthalate dehydrogenase; natural substrates
   ids: KEGG R09228; MetaCyc RXN5F9-56
- no enzyme assigned: 3,4-Dihydroxy-3,4-dihydro-9-fluorenone <=> 4-Hydroxy-9-fluorenone + H2O
   note: natural substrates
   ids: KEGG R05543
- no enzyme assigned: 3-Isochromanone <=> Catechol
   note: unclear reaction; natural substrates
   ids: KEGG R07803
-  (EC 5.1.2): 2-Hydroxy-2H-benzo[h]chromene-2-carboxylate <=> cis-4-(1'-Hydroxynaphth-2'-yl)-2-oxobut-3-enoate
   note: natural substrates
   ids: KEGG R05642
- no enzyme assigned: 3-[6-(Carboxymethylene)cyclohexa-2,4-dien-1-ylidene]-2-oxopropanate <=> 1,2-Dihydrophthalic acid
   note: unclear reaction; natural substrates
   ids: KEGG R07690
-  (EC 3.7.1): 2-Hydroxy-6-oxo-6-(2-carboxyphenyl)-hexa-2,4-dienoate + H2O <=> Phthalate + 2-Hydroxy-2,4-pentadienoate
   note: 2-hydroxy-6-oxo-6-(2-carboxyphenyl)-hexa-2,4-dienoate hydrolase: FlnE; natural substrates
   ids: KEGG R07802
-  (EC 4.1.1): Phenanthrene-4,5-dicarboxylate <=> Phenanthrene-4-carboxylate + CO2
   note: phenanthrene-4,5-dicarboxylate decarboxylase; natural substrates
   ids: KEGG R09164
-  (EC 1.3): cis-3,4-Phenanthrenedihydrodiol-4-carboxylate <=> Phenanthrene-3,4-diol + CO2
   note: cis-3,4-phenanthrenedihydrodiol-4-carboxylate dehydrogenase; natural substrates
   ids: KEGG R09166
-  (EC SPONTANEOUS): 1-Hydroxypyrene-6,7-oxide <=> 1,6-Dihydroxypyrene
   note: non-enzymatic; natural substrates
   ids: KEGG R09172
-  (EC SPONTANEOUS): 1-Hydroxypyrene-7,8-oxide <=> 1,8-Dihydroxypyrene
   note: non-enzymatic; natural substrates
   ids: KEGG R09175
-  (EC SPONTANEOUS): 1-Methoxypyrene-6,7-oxide <=> 1-Hydroxy-6-methoxypyrene
   note: non-enzymatic; natural substrates
   ids: KEGG R09179
- no enzyme assigned: cis-4-(7-Hydroxtpyren-8-yl)-2-oxobut-3-enoate <=> 7,8-Dihydropyrene-8-carboxylate
   note: unclear reaction; natural substrates
   ids: KEGG R09202
-  (EC 4.1.1): 4,5-Chrysenedicarboxylate <=> 4-Chrysenecarboxylate + CO2
   note: 4,5-Chrysenedicarboxylate decarboxylase; natural substrates
   ids: KEGG R09207
-  (EC 4.1.1): 4,5-Chrysenedicarboxylate <=> 5-Chrysenecarboxylate + CO2
   note: 4,5-Chrysenedicarboxylate decarboxylase; natural substrates
   ids: KEGG R09208
- no enzyme assigned: 3-Hydroxy-2-naphthoate <=> 2,3-Dihydroxynaphthalene
   note: unclear reaction   incomplete reaction; natural substrates
   ids: KEGG R07696
-  (EC 1.3): Benzo[a]pyrene-trans-11,12-dihydrodiol <=> 11,12-Dihydroxybenzo[a]pyrene
   note: benzo[a]pyrene-trans-11,12-dihydrodiol dehydrogenase; natural substrates
   ids: KEGG R09212
- no enzyme assigned: 4,5-Dihydroxypyrene <=> Pyrene-4,5-dione
   note: autooxidation; natural substrates
   ids: KEGG R09239
-  (EC 2.8.2): 1-Hydroxypyrene <=> 1-Pyrenylsulfate
   note: 1-hydroxypyrene sulfotransferase; natural substrates
   ids: KEGG R09181
- no enzyme assigned: 1-Formyl-2-indanone + H2O <=> 2-Indanone + CO2 + 2 H+ + 2 e-
   note: natural substrates
   ids: KEGG R05545
- succinate-semialdehyde dehydrogenase (NAD+) (EC 1.2.1.24) [Homo sapiens ALDH2, ALDH5A1; Mus musculus Aldh2, Aldh5a1; Escherichia coli K-12 puuC; Arabidopsis thaliana ALDH5F1]; salicylaldehyde dehydrogenase (EC 1.2.1.65); 2-formylbenzoate dehydrogenase (EC 1.2.1.78): 2-formylbenzoate + NAD+ + H2O = o-phthalic acid + NADH + H+
   note: natural substrates
   ids: KEGG R05643; MetaCyc RXN-11184; BRENDA BR49162
- 3,4-dihydroxyphthalate decarboxylase (EC 4.1.1.69): 3,4-dihydroxyphthalate = 3,4-dihydroxybenzoate + CO2
   note: natural substrates
   ids: KEGG R01634; MetaCyc 34-DIHYDROXYPHTHALATE-DECARBOXYLASE-RXN; BRENDA BR3362
- cis-1,2-dihydrobenzene-1,2-diol dehydrogenase (EC 1.3.1.19): 1,2-Dihydrophthalic acid + NAD+ <=> Phthalate + NADH + H+
   note: natural substrates
   ids: KEGG R07703
- phthalate 4,5-dioxygenase (EC 1.14.12.7): phthalate + NADH + H+ + O2 = cis-4,5-dihydroxycyclohexa-1(6),2-diene-1,2-dicarboxylate + NAD+
   note: natural substrates
   ids: KEGG R03630; MetaCyc PHTHALATE-45-DIOXYGENASE-RXN; BRENDA BR40440
-  (EC SPONTANEOUS): 1,6-Dihydroxypyrene <=> Pyrene-1,6-dione
   note: non-enzymatic; natural substrates
   ids: KEGG R09173
-  (EC SPONTANEOUS): 1,8-Dihydroxypyrene <=> Pyrene-1,8-dione
   note: non-enzymatic; natural substrates
   ids: KEGG R09176
- no enzyme assigned: 2,3-Dihydroxynaphthalene <=> Salicylate
   note: unclear reaction; natural substrates
   ids: KEGG R07695
-  (EC 1.6): Pyrene-4,5-dione <=> Phenanthrene-4,5-dicarboxylate
   note: quinone oxidase; natural substrates
   ids: KEGG R09218
-  (EC 1.6.5): Pyrene-4,5-dione + NADH + H+ <=> 4,5-Dihydroxypyrene + NAD+
   note: quinone reductase; natural substrates
   ids: KEGG R09219
- 4-hydroxyacetophenone monooxygenase (EC 1.14.13.84); phenylacetone monooxygenase (EC 1.14.13.92);  (EC 1.14.12): 2-indanone + NADPH + H+ + O2 = 3-isochromanone + NADP+ + H2O
   note: 2-indanone monooxygenase   NADH (see R05437); natural substrates
   ids: KEGG R05438; BRENDA BS403560
- phthalate 4,5-cis-dihydrodiol dehydrogenase (EC 1.3.1.64): cis-4,5-dihydroxycyclohexa-1(6),2-diene-1,2-dicarboxylate + NAD+ = 4,5-dihydroxyphthalate + NADH + H+
   note: natural substrates
   ids: KEGG R05275; MetaCyc 1.3.1.64-RXN; BRENDA BR15885
- 4,5-dihydroxyphthalate decarboxylase (EC 4.1.1.55): 4,5-dihydroxyphthalate = 3,4-dihydroxybenzoate + CO2
   note: natural substrates
   ids: KEGG R01635; MetaCyc 45-DIHYDROXYPHTHALATE-DECARBOXYLASE-RXN; BRENDA BR315
Gene names in square brackets are Swiss-Prot proteins with that EC number.